Reaction: dihydrofolic acid (CHEBI:15633) + NADPH(4-) (CHEBI:57783) => (6S)-5,6,7,8-tetrahydrofolic acid (CHEBI:15635) + NADP(3-) (CHEBI:58349)

Catalytic residues:
- Leu23 (Leu22 in PDB 1dhf chain A, CATH 3.40.430.10): electrostatic stabiliser
- Glu31 (Glu30 in PDB 1dhf chain A, CATH 3.40.430.10): electrostatic stabiliser

Mechanism proposal 1 (rating 3 of 3): The first step of the reaction is a tautomerisation of the dihydrofolate substrate from the keto to enol form. The second step is a stereospecific hydride transfer from the NADPH cofactor to the C(5) of dihydrofolate. This step requires a general acid to donate a proton to N(5) in E. Coli, but no analogous residue exists in the human enzyme. A proton is abstracted from the enol oxygen during hydride transfer in a second tautomerisation to regenerate the keto form. The overall product is 5,6,7,8 tetrahydrofolate (THF).
Step 1. 
References: (PMID:16222560); (PMID:8999931); (PMID:7890613); (PMID:15681865); (PMID:19478082); (PMID:19196009)

The enzyme is dihydrofolate reductase (mammalian) (EC 1.5.1.3), M-CSA entry 490. Reference protein: DHFR (P00374) of Homo sapiens (Human).
Dihydrofolate reductase catalyses the reduction of 7,8-dihydrofolate (DHF) to 5,6,7,8-tetrahydrofolate (THF) by stereospecific hydride transfer from a NADPH cofactor to teh C6 atom of the pterin ring with concomitant protonation at N(5). DHFR plays a central role cell maintenance of THF reserves, which are essential for purine and thimidylate synthesis and hence for cell growth and proliferation. As DHFR is the sole source of THF, the enzyme is the Achilles heel of rapidly proliferating cells and, therefore, has been a major focus in the development of anticancer and antibacterial reagents.
